Itlnb (MGI:MGI:3057189)
Organism: Mus musculus
Type: Gene Ontology causal activity model

Annotated activities:
- Itlnb acts causally upstream of or within defense response to nematode [mutant phenotype: PMID 15265922]
Other statements:
- Itlnb (located in extracellular region (part of paneth cell)) [direct assay: PMID 15265922]